MNXR193942: reaction in the MetaNetX namespace

Reaction: a 3-oxo-3-(1H-pyrrol-2-yl)propanoyl-[RedN] (MNXM1134742) + L-serine (MNXM737787) = a holo-[RedN acyl-carrier protein/polyketide synthase] (MNXM1134744) + 4-Hydroxy-2,2'-bipyrrole-5-methanol (MNXM1368218) + CO2 (MNXM13) + H2O (WATER)
Mass and charge balanced.
Compounds:
- a 3-oxo-3-(1H-pyrrol-2-yl)propanoyl-[RedN] (MNXM1134742; metacycM:ReN-3-oxo-3-1H-pyrrol-2-yl-propanoate), C21H30N4O10PS*2, charge -1, SMILES [*]N[C@@H](COP(=O)([O-])OCC(C)(C)[C@@H](O)C(=O)NCCC(=O)NCCSC(=O)CC(=O)C1=CC=CN1)C([*])=O
- L-serine (MNXM737787; chebi:33384), C3H7NO3, charge 0, SMILES [NH3+][C@@H](CO)C(=O)[O-]
- a holo-[RedN acyl-carrier protein/polyketide synthase] (MNXM1134744; metacycM:RedN-ACP), C14H25N3O8PS*2, charge -1, SMILES [*]N[C@@H](COP(=O)([O-])OCC(C)(C)[C@@H](O)C(=O)NCCC(=O)NCCS)C([*])=O
- 4-Hydroxy-2,2'-bipyrrole-5-methanol (MNXM1368218; keggC:C21568), C9H10N2O2, charge 0, SMILES OCC1=C(O)C=C(C2=CC=CN2)N1
- CO2 (MNXM13; chebi:16526), CO2, charge 0, SMILES O=C=O
- H2O (WATER; mnx:WATER), H2O, charge 0, SMILES [H]O[H]
EC numbers: 2.3.1

The same reaction in each source database:
- MetaCyc RXN1A0-6114: a 3-oxo-3-(1H-pyrrol-2-yl)propanoyl-[RedN] + L-serine => 4-hydroxy-2,2'-bipyrrole-5-methanol + CO2 + a holo-[RedN acyl-carrier protein/polyketide synthase] + H2O
